Epgn (MGI:MGI:1919170)
Organism: Mus musculus
Type: Gene Ontology causal activity model

Annotated activities:
- Epgn has growth factor activity [direct assay: PMID 11278323]
- Epgn acts causally upstream of or within MAPK cascade [direct assay: PMID 11278323]